OptFlux repository model iCyp752: pyruvate fermentation to ethanol II
Organism: an organism that the file does not name
1 reaction and 1 gene.
The model file names no subsystems; reactions are grouped by the subsystem or pathway that their identifiers have in BiGG, VMH, KEGG or MetaCyc, so a group may be only a fragment of its pathway.

reaction | equation | compartment | EC | gene rule | PMID
rxn00168: Pyruvate carboxy-lyase | Pyruvate + H+ → CO2 + Acetaldehyde | cytosol | 4.1.1.1 | PCC8801_2156 | -